Lipoprotein biosynthesis (diacylglyceryl transfer) in Pseudomonas fluorescens (strain ATCC BAA-477 / NRRL B-23932 / Pf-5)

Class: Protein modification

Member: Phosphatidylglycerol--prolipoprotein diacylglyceryl transferase, gene lgt (PFL_5896), UniProt Q4K479, EC 2.5.1.145
  L-cysteinyl-[prolipoprotein] + a 1,2-diacyl-sn-glycero-3-phospho-(1'-sn-glycerol) = an S-1,2-diacyl-sn-glyceryl-L-cysteinyl-[prolipoprotein] + sn-glycerol 1-phosphate + H(+) [RHEA:56712]
  Location: Cell inner membrane; Multi-pass membrane protein
  Function: Catalyzes the transfer of the diacylglyceryl group from phosphatidylglycerol to the sulfhydryl group of the N-terminal cysteine of a prolipoprotein, the first step in the formation of mature lipoproteins.
  Evidence for the pathway: by sequence model
